ftsYEX
Escherichia coli K-12 MG1655, RegulonDB 14.5

Location: 3601028-3604243, reverse strand
Promoter sequences: the transcription start is the capital letter

Genes in order:
1. ftsY (b3464): signal recognition particle receptor
2. ftsE (b3463): cell division protein FtsE
3. ftsX (b3462): cell division protein FtsX

Transcription units:
- ftsY, ftsE, ftsX. Weak evidence, PMID 10048040, 2161989, 3025556, 3323846, 3550388.
